Members of one enzyme class:

- Transferred entry: 1.12.7.2 (ferredoxin hydrogenase)

These make up enzyme class EC 1.18.99.-: Oxidoreductases > Acting on iron-sulfur proteins as donors > With H(+) as acceptor.
